22,26-dihydroxycholesterol 16alpha-hydroxylase
KEGG ortholog K25492
EC: 1.14.11.-

Reactions catalysed
* 22,26-Dihydroxycholesterol + 2-Oxoglutarate + Oxygen <=> 16alpha,22,26-Trihydroxycholesterol + Succinate + CO2 (R12848)

Pathways
* Biosynthesis of various alkaloids (map00996)

References
* Nakayasu M et al. A Dioxygenase Catalyzes Steroid 16alpha-Hydroxylation in Steroidal Glycoalkaloid  Biosynthesis. Plant Physiol 175:120-133 (2017) doi:10.1104/pp.17.00501
